Corticotropin-releasing factor receptor 1
Homo sapiens, CORUM

Corticotropin-releasing factor receptor 1, a G protein-coupled receptor, is coupled to the cyclic adenosine monophosphate/protein kinase A second messenger cascade through G-s (PMID: 17318384).

Synonyms: CRHR1 homodimer
Functions: G protein-coupled receptor signaling pathway; adenylate cyclase-activating G protein-coupled receptor signaling pathway; response to corticotropin-releasing hormone
Drugs: Corticorelin acetate, a synthetic targeted human corticotropin-releasing factor (hCRF) analogue, has been developed to simulate the benefits of corticosteroids in treating peritumoral brain edema (PBE), while sparing the systemic toxicity (PMID: 19678803).
Cell line: CHO cells
Purification: bioluminescence resonance energy transfer; coimmunoprecipitation
Reference: PMID 17318384

Subunits (1):
- CRHR1 (corticotropin releasing hormone receptor 1): Corticotropin-releasing factor receptor 1; 2 copies
